Predicted human protein complexes, hu.MAP 2.0, confidence level 2 of 5 (1 is the highest)

Complex 04671: RPL23, RPL30
Complex 04680: ALDOC, ALDOA, RAE1
Complex 04681: KIF21B, PMF1
Complex 04682: ISOC1, ACO1
Complex 04686: TP53BP2, RASSF7
Complex 04695: NIPBL, MAU2
Complex 04700: HIVEP2, HIVEP1, FBXW11, BTRC, MLPH
Complex 04707: HOMER1, SPTBN4, HOMER3, HOMER2
Complex 04708: SLX1A;SLX1B, SLX1A
Complex 04710: GFOD2, GFOD1
Complex 04713: MPHOSPH8, TASOR2, ZNF597
Complex 04725: CEACAM21, ABCB10, RYK
Complex 04729: SYNE4, KLC1
Complex 04739: MYO5B, PEX19
Complex 04747: KPNA2, VIM
Complex 04755: AKT2, AKT1
Complex 04764: RHOA, RHOC
Complex 04765: MTERF1, PNPO
Complex 04769: KCNA6, KCNA3
Complex 04793: FOXR2, MYC
Complex 04795: NEK6, NEK7
Complex 04799: GADD45B, MAP3K4
Complex 04800: GAPVD1, SNX24, SNX22
Complex 04804: GNAI2, GNG11, RIC8A, GNAI3, GNG5
Complex 04806: NAALADL2, IGSF3
Complex 04809: HNRNPH1, HNRNPH2, HNRNPF, PTBP1
Complex 04812: CCDC183, PCM1
Complex 04814: LGALS8, ITGA1
Complex 04820: PAFAH1B2, PAFAH1B1, PAFAH1B3
Complex 04824: NOPCHAP1, CT55
Complex 04826: ODC1, OAZ3
Complex 04829: EHMT1, WIZ
Complex 04844: FBP2, FBP1
Complex 04859: ZNF225, ZNF221
Complex 04861: RAC2, RAC3
Complex 04867: SCMH1, PCGF2, CBX8, PHC1, PHC3, CBX2
Complex 04869: SERPINB13, BSDC1
Complex 04890: SUPT7L, TADA2B
Complex 04893: TRIM2, TRIM3
Complex 04907: CPEB3, CPEB4